MNXR147718: CMP-N-acylneuraminate N-acylneuraminohydrolase

Reaction: CMP + N-Acylneuraminate = CMP-N-acylneuraminate + H2O
Not balanced or not checked.
EC numbers: 3.1.4.40 (CMP-N-acylneuraminate phosphodiesterase)

The same reaction in each source database:
- ModelSEED rxn01891 (CMP-N-acylneuraminate N-acylneuraminohydrolase; R02598): H2O + CMP-N-acylneuraminate = CMP + H+ + N-Acylneuraminate
